Benzaldehyde (cpd00225) in ModelSEED biochemistry

formula C7H6O, charge 0, mass 106.0; SMILES O=Cc1ccccc1; InChIKey HUMNYLRZRPPJDN-UHFFFAOYSA-N

Synonyms: Artificial almond oil; Benzanoaldehyde; Benzene carbaldehyde; Benzene carboxaldehyde; Benzenecarbonal; Benzenecarboxaldehyde; Benzenemethylal; Benzoic acid aldehyde

KEGG C00193, C00261; MetaCyc BENZALDEHYDE; ChEBI 17169; BiGG bzal

Formed in:
- Benzoin <=> 2 Benzaldehyde (rxn00021, EC 4.1.2.38)
- NAD + Phenylcarbinol <=> NADH + H+ + Benzaldehyde (rxn01293, EC 1.1.1.90)
- H+ + Benzoylformate => CO2 + Benzaldehyde (rxn01294, EC 4.1.1.7)
- L-threo-3-Phenylserine <=> Glycine + Benzaldehyde (rxn01295, EC 4.1.2.26)
- Mandelonitrile <=> HCN + Benzaldehyde (rxn01296, EC 4.1.2.10)
- (S)-Benzoin <=> 2 Benzaldehyde (rxn15008, EC 4.1.2.38)
- (R)-Benzoin <=> 2 Benzaldehyde (rxn15009, EC 4.1.2.38)
- Benzoin <=> 2 Benzaldehyde (rxn19226, EC 4.1.2.38)
- (2S,3S)-2-amino-3-hydroxy-3-phenylpropanoate <=> Glycine + Benzaldehyde (rxn20540, EC 4.1.2.26)
- 3-hydroxy-3-phenyl propionic acid <=> Acetate + Benzaldehyde (rxn21594)
- Hydroxycinnamoyl-CoA <=> Acetyl-CoA + Benzaldehyde (rxn21603)
- NADP + Phenylcarbinol <=> NADPH + H+ + Benzaldehyde (rxn39299)
- O2 + Phenylcarbinol => H2O2 + Benzaldehyde (rxn39302)
- H2O + O2 + Benzylamine => NH3 + H2O2 + Benzaldehyde (rxn43098, EC 1.4.3.13)
- Pyruvate + Benzylamine <=> L-Alanine + Benzaldehyde (rxn55645)
Consumed in:
- H2O + NAD + Benzaldehyde => NADH + 2 H+ + Benzoate (rxn01032, EC 1.2.1.28, 1.2.1.29)
- H2O + NADP + Benzaldehyde => NADPH + 2 H+ + Benzoate (rxn01033, EC 1.2.1.7)
- NADPH + 2 O2 + 2 H+ + Benzaldehyde => H2O + NADP + 6-hydroxy-2-cyclohexen-one-carboxylate (rxn22717)
- Benzaldehyde => Salicylaldehyde (rxn22721)
- O2 + Benzaldehyde => H2O2 + Benzoate (rxn30942)
- H2O + O2 + Benzaldehyde => H2O2 + H+ + Benzoate (rxn39300)
- NADP + PPi + AMP + Benzaldehyde <=> ATP + NADPH + H+ + Benzoate (rxn39301, EC 1.2.1.30)
- 2 NADPH + 2 O2 + H+ + Benzaldehyde => H2O + 2 NADP + 6-hydroxy-2-cyclohexen-one-carboxylate (rxn43228)
- H2O + Benzaldehyde + 2 Oxidized-ferredoxins <=> 3 H+ + Benzoate + 2 Reduced-ferredoxins (rxn58188)